DTTP biosynthesis in Methanosarcina barkeri (strain Fusaro / DSM 804)

Class: Pyrimidine metabolism

Member: Putative thymidylate synthase, gene thyA (Mbar_A0890), UniProt Q46E28, EC 2.1.1.-
  Location: Cytoplasm
  Function: May catalyze the biosynthesis of dTMP using an unknown cosubstrate.
  Evidence for the pathway: by sequence model
